MNXR192678: Aldehyde dehydrogenase methylmalonate semialdehyde NAD

Reaction: NADH (MNXM10) + methylmalonate (MNXM1572) + 2 H(+) (MNXM1) = (S)-2-methyl-3-oxopropanoate (MNXM1105058) + NAD(+) (MNXM8) + H2O (WATER)
Mass and charge balanced.
Compounds:
- NADH (MNXM10; chebi:57945), C21H27N7O14P2, charge -2, SMILES NC(=O)C1=CN([C@@H]2O[C@H](COP(=O)([O-])OP(=O)([O-])OC[C@H]3O[C@@H](N4C=NC5=C4N=CN=C5N)[C@H](O)[C@@H]3O)[C@@H](O)[C@H]2O)C=CC1
- methylmalonate (MNXM1572; chebi:17453), C4H4O4, charge -2, SMILES CC(C(=O)[O-])C(=O)[O-]
- H(+) (MNXM1; mnx:PROTON), H, charge 1, SMILES [H+]
- (S)-2-methyl-3-oxopropanoate (MNXM1105058; chebi:62413), C4H5O3, charge -1, SMILES C[C@@H](C=O)C(=O)[O-]
- NAD(+) (MNXM8; chebi:57540), C21H26N7O14P2, charge -1, SMILES NC(=O)C1=CC=C[N+]([C@@H]2O[C@H](COP(=O)([O-])OP(=O)([O-])OC[C@H]3O[C@@H](N4C=NC5=C4N=CN=C5N)[C@H](O)[C@@H]3O)[C@@H](O)[C@H]2O)=C1
- H2O (WATER; mnx:WATER), H2O, charge 0, SMILES [H]O[H]
EC numbers: 1.2.1.3 (aldehyde dehydrogenase (NAD(+)))

The same reaction in each source database:
- BiGG ALDD4x (Aldehyde dehydrogenase methylmalonate semialdehyde NAD): 2 H+ + Nicotinamide adenine dinucleotide - reduced + Methylmalonate C4H4O4 = H2O H2O + Nicotinamide adenine dinucleotide + S  Methylmalonate semialdehyde C4H5O3
- BiGG ALDH (Aldehyde dehydrogenase (NAD+)): 2 H+ + Nicotinamide adenine dinucleotide - reduced + Methylmalonate = H2O H2O + Nicotinamide adenine dinucleotide + (S)-Methylmalonate semialdehyde
- BiGG ALDH_1 (ALDH 1): 2 H+ + Nicotinamide adenine dinucleotide - reduced + Methylmalonate C4H4O4 = H2O H2O + Nicotinamide adenine dinucleotide + (S)-Methylmalonate semialdehyde
- KEGG R03869 ((S)-methylmalonate semialdehyde:NAD+ oxidoreductase): (S)-Methylmalonate semialdehyde + NAD+ + H2O <=> Methylmalonate + NADH + H+
- Rhea 31043: (S)-2-methyl-3-oxopropanoate + NAD(+) + H2O = methylmalonate + NADH + 2 H(+)
- ModelSEED rxn35536 (aldehyde dehydrogenase (NAD+); R_ALDH): H2O + NAD + (S)-Methylmalonate semialdehyde = NADH + 2 H+ + Methylmalonate
